Organism: Clostridium botulinum (strain ATCC 19397 / Type A)

Sub-pathway: (S)-lactate from pyruvate
Step 1 of 1: L-lactate dehydrogenase, gene ldh (CLB_1540), UniProt A7FU32, EC 1.1.1.27
  (S)-lactate + NAD(+) = pyruvate + NADH + H(+) [RHEA:23444]
  Location: Cytoplasm
  Function: Catalyzes the conversion of lactate to pyruvate.
  Evidence for the pathway: by sequence model

Pathway: pyruvate fermentation to lactate (fermentation) in Clostridium botulinum (strain ATCC 19397 / Type A).
